A KEGG ortholog group

Pathways
* Cadherin signaling (map04519)
* Adherens junction (map04520)
* Fc gamma R-mediated phagocytosis (map04666)
* Regulation of actin cytoskeleton (map04810)
* Bacterial invasion of epithelial cells (map05100)
* Pathogenic Escherichia coli infection (map05130)
* Shigellosis (map05131)
* Choline metabolism in cancer (map05231)

Diseases
* Syndromic neurodevelopmental disorder (H02459)
* Neurodevelopmental disorder with absent language and variable seizures (H03010)

Functional classification
* KEGG Orthology (KO) > Brite Hierarchies > Protein families: signaling and cellular processes > Cytoskeleton proteins
* Cytoskeleton proteins > Eukaryotic cytoskeleton proteins > Actin filaments / Microfilaments > Actin-binding proteins > WASP / WAVE

This ortholog is WAS protein family, member 1.
KEGG ortholog K05753
Symbol: WASF1

Genes in model organisms
* Homo sapiens (human): WASF1
* Mus musculus (house mouse): Wasf1
* Rattus norvegicus (rat): Wasf1
* Danio rerio (zebrafish): wasf1

References
* Chen Z et al. Structure and control of the actin regulatory WAVE complex. Nature 468:533-8 (2010) doi:10.1038/nature09623
